Target: phosphodiesterase 7B
Class: enzyme
Family: Phosphodiesterases, 3',5'-cyclic nucleotide (PDEs)
Genes: human PDE7B; mouse Pde7b; rat Pde7b

Ligands:
1. Approved drug: dipyridamole (inhibitor, inhibition, selective; pIC50 5.7-6.0; human; PMID 10872825, 10814504)
2. BRL50481 (inhibitor, inhibition; pIC50 4.9; human; PMID 20228279)
3. SCH51866 (inhibitor, inhibition, selective; pIC50 5.8; human; PMID 10814504)